Relations of Homo sapiens PPP2CA in PhosphoSitePlus, through Pathway Commons

PPP2CA has its phosphorylation controlled by CDK1 [PMID 10978272, 17394530, 17635907, 21712546, 23186163, 24719451 and 5 more]; EGFR [PMID 1325671, 10978272, 12921784, 16286244, 16387841, 17303700 and 40 more]; FYN [PMID 1325671, 10978272, 12921784, 16286244, 16387841, 17303700 and 40 more]; INSR [PMID 1325671, 10978272, 12921784, 16286244, 16387841, 17303700 and 40 more]; LCK [PMID 1325671, 10978272, 12921784, 16286244, 16387841, 17303700 and 40 more]; SRC [PMID 1325671, 10978272, 12921784, 16286244, 16387841, 17303700 and 41 more].
PPP2CA has its state changed by CDK1 [PMID 10978272, 17394530, 17635907, 21712546, 21878504, 21987589 and 7 more]; EGFR [PMID 1325671, 10978272, 12921784, 12932319, 16286244, 16387841 and 41 more]; SRC [PMID 1325671, 10978272, 12815057, 12921784, 15564375, 15637081 and 45 more].